Caption: ABA biosynthesis, catabolism, conjugation, and signaling pathway according to Leng et al. (2014) []. The expression of genes colored in red were determined in the manuscript
Paper: Transcript analyses reveal a comprehensive role of abscisic acid in modulating fruit ripening in Chinese jujube. Zhong Zhang, et al. BMC Plant Biol. 2019;19:189. PMC6505321, F1
Pathway figure: ABA biosynthesis, catabolism, conjugation, and signaling pathway according to Leng et al
